MNXR111892: R08341

Reaction: levacetylmethadol = L-alpha-Acetyl-N-normethadol
Not balanced or not checked.
Compounds:
- levacetylmethadol (MNXM12100; chebi:6441), C23H31NO2, charge 0, SMILES CC[C@H](OC(C)=O)C(C[C@H](C)N(C)C)(C1=CC=CC=C1)C1=CC=CC=C1
- L-alpha-Acetyl-N-normethadol (MNXM7473; chebi:80647), C22H29NO2, charge 0, SMILES CC[C@H](OC(C)=O)C(C[C@H](C)NC)(C1=CC=CC=C1)C1=CC=CC=C1
EC numbers: 1.14.14.-; 1.14.14.1 (unspecific monooxygenase)

The same reaction in each source database:
- KEGG R08341: Levomethadyl acetate <=> L-alpha-Acetyl-N-normethadol
- ModelSEED rxn11868 (R08341): LAAM = nor-LAAM
